Sema4D mediated inhibition of cell attachment and migration

Organism: Homo sapiens
Source: Reactome R-HSA-416550

Repulsive Sema4D-Plexin-B1 signaling involves four GTPases, Rnd1, R-Ras, Rho and Rac1. Sema4D-Plexin-B1 binding promotes Rnd1-dependent activation of the plexin-B1 GAP domain and transient suppression of R-Ras activity. R-Ras inactivation promotes PI3K and Akt inactivation followed by GSK-3beta activation and CRMP2 inactivation. Plexin-B1 also transiently associates with and activates p190Rho-GAP, triggering a transient decrease in activated Rho.
References, PMID: 18374575, 14770294, 16314868

Parent pathway: Sema4D in semaphorin signaling

Steps in order:

Step 1. SEMA4D interacts with Plexin-B1:Met
Plexin-B1:Met [plasma membrane] + ATP [cytosol] + SEMA4D dimer [plasma membrane] -> ADP [cytosol] + SEMA4D:MET:p-Y-PLXNB1 [plasma membrane]
Catalysed by: Plexin-B1:Met [plasma membrane], protein tyrosine kinase activity (active unit: MET) (EC 2.7.10.2)
Sema4D binds Plexin-B1 to induce repulsive or attractive effects in neuronal and nonneuronal cells. Plexins constitute a large family of transmembrane proteins that function as receptors for semaphorins and their interaction governs cell adhesion and migration in a variety of tissues. All B-class plexins can interact with the receptor tyrosine kinases Met and ErbB2. The binding of Sema4D to plexin-B1 stimulates the intrinsic tyrosine kinase activity of Met, leading to the phosphorylation of both Plexin-B1 and Met. The phosphorylation of the plexin-B1/Met complex induced by Sema4D is crucial for epithelial cell migration and invasive growth. Sequence alignment reveals the presence of 13 conserved tyrosine residues (highly conserved sites 1918, 1953, 2038), but the specific tyrosine residues phosphorylated in the cytoplasmic domain of plexins in response to semaphorin stimulation have not yet been identified.
Where:
  Plexin-B1:Met = complex of MET, PLXNB1
  SEMA4D dimer = complex of 2 SEMA4D
  SEMA4D:MET:p-Y-PLXNB1 = complex of MET:p-Y-PLXNB1, SEMA4D dimer
  MET:p-Y-PLXNB1 = complex of p-Y-PLXNB1, MET
  p-Y-PLXNB1: with O4'-phospho-L-tyrosine
References, PMID: 18025083, 12198496
Next: step 2

Step 2. Active Rac1 interacts with Plexin-B1:Sema4D
RAC1:GTP + SEMA4D:MET:p-Y-PLXNB1 -> Sema4D:pPlexin-B1:Met:RAC1-GTP
Compartment: plasma membrane
The cytoplasmic tails of plexins have two domains, C1 and C2, which are highly conserved and act as GAP for small GTPases like Rac1. Active Rac1 binds directly to a binding domain of Plexin-B1 in the linker region between C1 and C2. The functional consequence of the plexin-B1/Rac interaction is not understood but this binding might sequester Rac1 away from p21-activated kinase (PAK). Plexin-B1 can compete with PAK for binding to active Rac and this competition results in the ability of plexin-B1 to inhibit Rac-induced PAK activation.
Where:
  RAC1:GTP = complex of GTP, RAC1
  Sema4D:pPlexin-B1:Met:RAC1-GTP = complex of RAC1:GTP, SEMA4D:MET:p-Y-PLXNB1
References, PMID: 11035813, 11937491
Next: step 3

Step 3. Rnd1 interacts with Plexin-B1:Sema4D
RND1:GTP + SEMA4D:MET:p-Y-PLXNB1 -> Sema4D:pPlexin-B1:Met:Rnd1
Compartment: plasma membrane
Rnd1 is constitutively active and stably associates with Plexin-B1 and regulates the R-Ras GAP activity of the C1 and C2 domains of the Plexin-B1 cytoplasmic tail. These domains interact with each other and in this closed conformation cannot associate with active R-Ras-GTP. Rnd1 binds to the region between C1 and C2 domains and disrupts this interaction, allowing the receptor to associate with GTP-bound R-Ras.
Where:
  RND1:GTP = complex of GTP, RND1
  Sema4D:pPlexin-B1:Met:Rnd1 = complex of RND1:GTP, SEMA4D:MET:p-Y-PLXNB1
References, PMID: 12730235
Next: step 6, step 4

Step 4. p190RhoGAP binds Plexin-B1
ARHGAP35 [cytosol] + Sema4D:pPlexin-B1:Met:Rnd1 [plasma membrane] -> Sema4D:Plexin-B1:p190RhoGAP:Rac:Rnd1 [plasma membrane]
Plexin-B1 can mediate inhibition of RhoA via the Sema4D-dependent recruitment of p190RhoGAP into the semaphorin receptor complex.
Where:
  Sema4D:Plexin-B1:p190RhoGAP:Rac:Rnd1 = complex of ARHGAP35, Sema4D:pPlexin-B1:Met:Rnd1
References, PMID: 16188938
Next: step 5

Step 5. Inactivation of Rho-GTP by p190RhoGAP
RHOA:GTP [plasma membrane] + H2O [cytosol] -> Pi [cytosol] + RHOA:GDP [plasma membrane]
Catalysed by: Sema4D:Plexin-B1:p190RhoGAP:Rac:Rnd1 [plasma membrane], GTPase activator activity (active unit: ARHGAP35)
p190RhoGAP complexed with Plexin-B1 stimulates GTP hydrolysis by RhoA. The resulting lower levels of Rho-GTP may account for F-actin depolymerization and cytoskeletal rearrangements.
Where:
  RHOA:GTP = complex of GTP, RhoA
  RHOA:GDP = complex of GDP, RhoA
References, PMID: 16188938

Step 6. Inactivation of R-Ras by Sema4D-Plexin-B1 GAP activity
R-Ras-GTP [plasma membrane] -> R-Ras-GDP [plasma membrane] + Pi [cytosol]
Catalysed by: Sema4D:pPlexin-B1:Met:Rnd1 [plasma membrane], GTPase activator activity (active unit: PLXNB1)
Plexin-B1 functions as an R-Ras GTPase-activating protein (GAP) and directly and specifically down regulates R-Ras activity in response to Sema4D, inducing growth cone collapse. R-Ras inactivation promotes PI3K and Akt inactivation followed by GSK-3beta activation and CRMP inactivation. R-Ras inactivation also inhibits cell migration by regulating beta1 integrin activity.
Where:
  R-Ras-GTP = complex of GTP, RRAS
  R-Ras-GDP = complex of RRAS, GDP
References, PMID: 16799460, 16702230
Follows, from another pathway: Recruitment of Rnd1 to Plexin A (in SEMA3A-Plexin repulsion signaling by inhibiting Integrin adhesion)

Participating genes (8): ARHGAP35, MET, PLXNB1, RAC1, RHOA, RND1, RRAS, SEMA4D